Data on one enzyme class from the literature (BRENDA) (part 4 of 6)
Source tissue in Bos taurus: colostrum [Beyer 1979, Bartholomew 1973, Paulson 1977a, Paulson 1977b, Schachter 1983]; thyroid gland [Spiro 1968]; brain [Laporte 2009]; colon [Laporte 2009]; lung (high level) [Laporte 2009]; mammary epithelial cell [Laporte 2009]; mammary gland (low level) [Laporte 2009]; is absent from thymus and the adipose tissue [Laporte 2009]; salivary gland (low level) [Laporte 2009]; skeletal muscle (very low level) [Laporte 2009]; spleen [Laporte 2009]; testis (very low level) [Laporte 2009]; corpus luteum [Hashiba 2016]; steroidogenic cell [Hashiba 2016]
Subunits in Bos taurus: monomer (1 * 44000, low molecular weight form, SDS-PAGE under reducing conditions) [Paulson 1977a]; monomer (1 * 53500, high molecular weight form, SDS-PAGE under non-reducing conditions) [Paulson 1977a]; monomer (1 * 41500, low molecular weight form, SDS-PAGE under non-reducing conditions) [Paulson 1977a]; monomer (1 * 56000, high molecular weight form, SDS-PAGE under reducing conditions) [Paulson 1977a]; the enzymes contain four conserved peptide motifs: L/large, S/small, motif III, and motif VS/very small [Harduin-Lepers 2005]; x * 43000, SDS-PAGE [Schachter 1983]; x * 56000, SDS-PAGE [Schachter 1983]
Molecular weight in Bos taurus: 41500 Da (1 * 41500, low molecular weight form, SDS-PAGE under non-reducing conditions) [Paulson 1977a]; 42900 Da (low molecular weight form, sedimentation equilibrium centrifugation, two enzyme forms differing in molecular weight when submitted to gel filtration, the smaller one is probably a degradation product of the larger one) [Paulson 1977a]; 44000 Da (1 * 44000, low molecular weight form, SDS-PAGE under reducing conditions) [Paulson 1977a]; 45000 Da (low molecular weight form, gel filtration, two enzyme forms differing in molecular weight when submitted to gel filtration, the smaller one is probably a degradation product of the larger one) [Paulson 1977a]; 53500 Da (1 * 53500, high molecular weight form, SDS-PAGE under non-reducing conditions) [Paulson 1977a]; 56000 Da (1 * 56000, high molecular weight form, SDS-PAGE under reducing conditions) [Paulson 1977a]; 57900 Da (high molecular weight form, sedimentation equilibrium centrifugation, two enzyme forms differing in molecular weight when submitted to gel filtration, the smaller one is probably a degradation product of the larger one) [Paulson 1977a]; 80000 Da (high molecular weight form, gel filtration, two enzyme forms differing in molecular weight when submitted to gel filtration, the smaller one is probably a degradation product of the larger one) [Paulson 1977a]
pH optimum in Bos taurus: 6 [Spiro 1968]
pH range in Bos taurus: 5-9.2 (about half-maximal activity at pH 5 and 9.2) [Spiro 1968]
Temperature optimum in Bos taurus: 37 °C (assay at) [Beyer 1979, Spiro 1968, Bartholomew 1973, Paulson 1977a, Paulson 1977b]
pH stability in Bos taurus: 5.2-5.5 (most stable) [Paulson 1977a]
Thermal stability in Bos taurus: 100 °C (5 min, complete inactivation) [Spiro 1968]
Stability in Bos taurus: stable to lyophilization [Spiro 1968]; glycerol, 50%, stabilizes during storage [Paulson 1977a]; high protein concentrations stabilize [Paulson 1977a]; use of plastic containers instead of glass stabilizes [Paulson 1977a]
Storage in Bos taurus: frozen, crude, solubilized enzyme preparation, several months [Spiro 1968]; 0-4°C, partially purified enzyme preparation, 2-4 weeks [Bartholomew 1973]; -20°C, in 50% glycerol, 12 mM cacodylate, pH 5.3, 2 months [Paulson 1977a]; -20°C, pure enzyme in 50% (v/v) glycerol containing 12 mM cacodylate buffer pH 5.3, at least 2 months, no loss of activity [Schachter 1983]
Cloning in Bos taurus: DNA and amino acid sequence analysis, detailed phylogenetic analysis of the ST6GalNAc family and the four subfamilies, sialyltransferases show a common genetic origin, by successive duplications of an ancestral gene, followed by divergent evolution, overview [Harduin-Lepers 2005]; two pFlag-bST6Gal II vector constructions separately transfected in COS-1 cells for expression of either membrane-bound or soluble active forms of ST6Gal II [Laporte 2009]
Purification in Bos taurus: partial [Spiro 1968, Bartholomew 1973]; solubilized by ultrasonic treatment [Spiro 1968]; CDP-hexanolamine-agarose affinity chromatography [Paulson 1977a]; CDP-ethanolamine-Sepharose column chromatography, ammonium sulfate precipitation, SP-50-Sephadex gel filtration, and Sephadex G-150 gel filtration [Schachter 1983]
Natural substrates and products in Photobacterium damselae: CMP-N-acetylneuraminate + beta-D-galactosyl-(1->4)-N-acetyl-beta-D-glucosamine -> CMP + alpha-N-acetylneuraminyl-(2->6)-beta-D-galactosyl-(1->4)-N-acetyl-beta-D-glucosamine [Nycholat 2013, Kang 2015]
Substrates and products in Photobacterium damselae: CMP-N-acetyl-beta-neuraminate + methyl beta-D-N-acetyllactosaminide -> CMP + methyl alpha-N-acetylneuraminyl-(2->6)-beta-D-galactopyranosyl-(1->4)-2-acetamido-2-deoxy-beta-D-glucopyranoside [Yamamoto 1996]; CMP-N-acetylneuraminate + beta-D-galactosyl-1,4-N-acetyl-beta-D-glucosamine -> CMP + alpha-N-acetylneuraminyl-2,6-beta-D-galactosyl-1,4-N-acetyl-beta-D-glucosamine (i.e. N-acetyllactosamine) [Yamamoto 1996, Kajihara 1996]; CMP-N-acetylneuraminate + beta-D-galactosyl-1,4-N-acetyl-beta-D-glucosaminyl-R -> CMP + alpha-N-acetylneuraminyl-2,6-beta-D-galactosyl-1,4-N-acetyl-beta-D-glucosaminyl-R (sialic acid is linked to C-6 of the galactose residue) [Yamamoto 1996, Kajihara 1996]; CMP-N-acetylneuraminate + beta-D-galactosyl-1,4-N-acetyl-beta-D-glucosaminyl-R -> CMP + alpha-N-acetylneuraminyl-2,6-beta-D-galactosyl-1,4-N-acetyl-beta-D-glucosaminyl-R (strictly specific for CMP-N-acetylneuraminate, forms only alpha2,6-linkages) [Yamamoto 1996, Kajihara 1996]; CMP-N-acetylneuraminate + lactose -> CMP + 6'-sialyllactose [Yamamoto 1996, Kajihara 1996, Choi 2014]; CMP-N-acetylneuraminate + methyl-beta-D-galactopyranoside -> CMP + alpha-N-acetylneuraminyl-2,6-beta-D-methylgalactopyranoside [Yamamoto 1996, Kajihara 1996]; low activity with several methylated substrates, no activity with UDP-Gal, UDP-GalNAc and UDP-Glc as donor substrates [Yamamoto 1996]; CMP-N-acetylneuraminate + beta-D-galactosyl-1,4-N-acetyl-beta-D-glucosaminyl-R -> CMP + alpha-N-acetylneuraminyl-2,6-beta-D-galactosyl-1,4-N-acetyl-beta-D-glucosaminyl-R (acceptor substrate specificity) [Kajihara 1996]; CMP-N-acetylneuraminate + fucosyl-alpha-1,2-D-galactosyl-beta-1,4-D-glucose -> ? [Kajihara 1996]; CMP-N-acetylneuraminate + fucosyllactose -> CMP + alpha-N-acetylneuraminyl-2,6-[alpha-L-fucopyranosyl-1,2]-beta-D-galactopyranosyl-1,4-D-glucopyranose (also pyridylaminated) [Kajihara 1996]; CMP-N-acetylneuraminate + Neu5Acalpha-2,3-Galbeta-1,4-Glc -> CMP + alpha-N-acetylneuraminyl-2,6-(Neu5Acalpha-2,3-)Galbeta-1,4-Glc (also pyridylaminated) [Kajihara 1996]; enzyme does not recognize type I oligosaccharides [Kajihara 1996]; CMP-N-acetylneuraminate + 4-methylumbelliferyl beta-D-lactoside -> ? [Sun 2008]; DELTA15Pd2,6ST preferentially cleaves alpha2,6-linked sialic acid [Cheng 2010]; Neu5Acalpha-4-nitrophenyl + 4-methylumbelliferyl-beta-D-lactoside -> ? (alpha2,6-trans-sialidase activity of DELTA15Pd2,6ST) [Cheng 2010]; the enzyme exhibits a unique regioselectivity and is able to sialylate internal galactose residues in poly-LacNAc extended glycans [Nycholat 2013]
Substrates and products in Photobacterium damselae: CMP-N-acetylneuraminate + AA-labeled 6'-sialyllactose -> ? [Kang 2015]; CMP-N-acetylneuraminate + AA-labeled G2 glycan -> ? [Kang 2015]; CMP-N-acetylneuraminate + asialofetuin -> ? [Kang 2015]
Metals and ions in Photobacterium damselae: a metal ion is not required for the activity [Sun 2008]
Activators (+) in Photobacterium damselae: CMP (cytidine 5'-monophosphate, the product of sialyltransferase reactions, is not required by the trans-sialidase activity of the enzyme but enhances the trans-sialidase activity modestly as a non-essential activator. CMP can enhance the efficiency of the alpha2,6-sialidase activity of DELTA15Pd2,6ST in a dose-dependent manner) [Cheng 2010]; CMP [Kang 2015]; CMP-N-acetylneuraminate [Kang 2015]
Inhibitors (-) in Photobacterium damselae: CDP (at a concentration of 1 mM inhibits both sialidase and trans-sialidase activities of DELTA15Pd2,6ST) [Cheng 2010]; CTP (at a concentration of 1 mM inhibits both sialidase and trans-sialidase activities of DELTA15Pd2,6ST) [Cheng 2010]; Alkaline phosphatase [Kang 2015]; cytidine [Kang 2015]
KM in Photobacterium damselae: 0.32 mM for CMP-N-acetylneuraminate [Yamamoto 1996]; 6.82 mM for lactose [Yamamoto 1996]; 8.95 mM for methyl beta-D-N-acetyllactosaminide [Yamamoto 1996]; 174 mM for methyl-beta-D-galactopyranoside [Yamamoto 1996]; 8.1 mM for Neu5Acalpha-2,3-Galbeta-1,4-Glc [Kajihara 1996]; 13.6 mM for fucosyl-alpha-1,2-D-galactosyl-beta-1,4-D-glucose [Kajihara 1996]; 0.6 mM for 4-methylumbelliferyl beta-D-lactoside (pH 8.5, 37°C, enzyme form DELTA112Pd2,6ST(N)) [Sun 2008]; 0.8 mM for 4-methylumbelliferyl beta-D-lactoside (pH 8.5, 37°C, enzyme form DELTA15Pd2,6ST(N)) [Sun 2008]; 0.9 mM for CMP-N-acetylneuraminate (pH 8.5, 37°C, enzyme form DELTA112Pd2,6ST(N)) [Sun 2008]; 0.9 mM for CMP-N-acetylneuraminate (pH 8.5, 37°C, enzyme form DELTA15Pd2,6ST(N)) [Sun 2008]; 53 mM for Neu5Acalpha-4-nitrophenyl (alpha2,6-trans-sialidase activity of DELTA15Pd2,6ST) [Cheng 2010]; 2.27 mM for CMP-N-acetylneuraminate (mutant enzyme L433T, at pH 8.0 and 22°C) [Choi 2014]; 3.37 mM for CMP-N-acetylneuraminate (mutant enzyme I411T/L433T, at pH 8.0 and 22°C) [Choi 2014]; 5.87 mM for CMP-N-acetylneuraminate (wild type enzyme, at pH 8.0 and 22°C) [Choi 2014]; 6.06 mM for CMP-N-acetylneuraminate (mutant enzyme I411T, at pH 8.0 and 22°C) [Choi 2014]; 7.62 mM for lactose (wild type enzyme, at pH 8.0 and 22°C) [Choi 2014]; 8.15 mM for CMP-N-acetylneuraminate (mutant enzyme L433S, at pH 8.0 and 22°C) [Choi 2014]; 10.7 mM for CMP-N-acetylneuraminate (mutant enzyme I411T/L433S, at pH 8.0 and 22°C) [Choi 2014]; 27.3 mM for lactose (mutant enzyme I411T, at pH 8.0 and 22°C) [Choi 2014]; 59.7 mM for lactose (mutant enzyme L433S, at pH 8.0 and 22°C) [Choi 2014]; 61.1 mM for lactose (mutant enzyme L433T, at pH 8.0 and 22°C) [Choi 2014]; 62 mM for lactose (mutant enzyme I411T/L433T, at pH 8.0 and 22°C) [Choi 2014]; 75.7 mM for lactose (mutant enzyme I411T/L433S, at pH 8.0 and 22°C) [Choi 2014]; 0.0361 mM for AA-labeled G2 glycan (at pH 8.0 and 30°C) [Kang 2015]
kcat in Photobacterium damselae: 1.1 s-1 for 4-methylumbelliferyl beta-D-lactoside (pH 8.5, 37°C, enzyme form DELTA112Pd2,6ST(N)) [Sun 2008]; 1.4 s-1 for CMP-N-acetylneuraminate (pH 8.5, 37°C, enzyme form DELTA112Pd2,6ST(N)) [Sun 2008]; 2.3 s-1 for 4-methylumbelliferyl beta-D-lactoside (pH 8.5, 37°C, enzyme form DELTA15Pd2,6ST(N)) [Sun 2008]; 2.7 s-1 for CMP-N-acetylneuraminate (pH 8.5, 37°C, enzyme form DELTA15Pd2,6ST(N)) [Sun 2008]; 0.883 s-1 for Neu5Acalpha-4-nitrophenyl (alpha2,6-trans-sialidase activity of DELTA15Pd2,6ST) [Cheng 2010]; 4.3 s-1 for lactose (wild type enzyme, at pH 8.0 and 22°C) [Choi 2014]; 4.32 s-1 for CMP-N-acetylneuraminate (wild type enzyme, at pH 8.0 and 22°C) [Choi 2014]; 10.7 s-1 for CMP-N-acetylneuraminate (mutant enzyme L433T, at pH 8.0 and 22°C) [Choi 2014]; 10.9 s-1 for CMP-N-acetylneuraminate (mutant enzyme I411T, at pH 8.0 and 22°C) [Choi 2014]; 16.9 s-1 for CMP-N-acetylneuraminate (mutant enzyme I411T/L433S, at pH 8.0 and 22°C) [Choi 2014]; 18.8 s-1 for CMP-N-acetylneuraminate (mutant enzyme I411T/L433T, at pH 8.0 and 22°C) [Choi 2014]; 20.3 s-1 for CMP-N-acetylneuraminate (mutant enzyme L433S, at pH 8.0 and 22°C) [Choi 2014]; 25.4 s-1 for lactose (mutant enzyme I411T, at pH 8.0 and 22°C) [Choi 2014]; 76.5 s-1 for lactose (mutant enzyme L433T, at pH 8.0 and 22°C) [Choi 2014]; 85 s-1 for lactose (mutant enzyme L433S, at pH 8.0 and 22°C) [Choi 2014]; 102 s-1 for lactose (mutant enzyme I411T/L433S, at pH 8.0 and 22°C) [Choi 2014]; 110 s-1 for lactose (mutant enzyme I411T/L433T, at pH 8.0 and 22°C) [Choi 2014]
kcat/KM in Photobacterium damselae: 0.016 mM-1 s-1 for Neu5Acalpha-4-nitrophenyl (alpha2,6-trans-sialidase activity of DELTA15Pd2,6ST) [Cheng 2010]; 0.58 mM-1 s-1 for lactose (wild type enzyme, at pH 8.0 and 22°C) [Choi 2014]; 0.74 mM-1 s-1 for CMP-N-acetylneuraminate (wild type enzyme, at pH 8.0 and 22°C) [Choi 2014]; 0.93 mM-1 s-1 for lactose (mutant enzyme I411T, at pH 8.0 and 22°C) [Choi 2014]; 1.26 mM-1 s-1 for lactose (mutant enzyme L433T, at pH 8.0 and 22°C) [Choi 2014]; 1.35 mM-1 s-1 for lactose (mutant enzyme I411T/L433S, at pH 8.0 and 22°C) [Choi 2014]; 1.43 mM-1 s-1 for lactose (mutant enzyme L433S, at pH 8.0 and 22°C) [Choi 2014]; 1.58 mM-1 s-1 for CMP-N-acetylneuraminate (mutant enzyme I411T/L433S, at pH 8.0 and 22°C) [Choi 2014]; 1.78 mM-1 s-1 for lactose (mutant enzyme I411T/L433T, at pH 8.0 and 22°C) [Choi 2014]; 1.8 mM-1 s-1 for CMP-N-acetylneuraminate (mutant enzyme I411T, at pH 8.0 and 22°C) [Choi 2014]; 2.61 mM-1 s-1 for CMP-N-acetylneuraminate (mutant enzyme L433S, at pH 8.0 and 22°C) [Choi 2014]; 4.7 mM-1 s-1 for CMP-N-acetylneuraminate (mutant enzyme L433T, at pH 8.0 and 22°C) [Choi 2014]; 5.6 mM-1 s-1 for CMP-N-acetylneuraminate (mutant enzyme I411T/L433T, at pH 8.0 and 22°C) [Choi 2014]
Specific activity in Photobacterium damselae: 5.5 µmol/min/mg (purified enzyme) [Yamamoto 1996]
Function in Photobacterium damselae: physiological function (DELTA15Pd2,6ST-catalyzed trans-sialidase reaction follows a ping-pong bi-bi reaction mechanism. DELTA15Pd2,6ST also has alpha2,6-sialidase activity) [Cheng 2010]
Variants in Photobacterium damselae: cloned as N- and C-His-tagged fusion proteins with different lengths (16-497 aa or 113-497 aa). Expression and activity assays indicate that the N-terminal 112 amino acid residues of the protein are not required for its alpha2,6-sialyltransferase activity. Among four truncated forms tested, N-His-tagged ELTA15Pd2,6ST(N) containing 16-497 amino acid residues has the highest expression level. Similar to the DELTA15Pd2,6ST(N), the shorter DELTA112Pd2,6ST(N) is active in a wide pH range of 7.5-10.0 [Sun 2008]; I411A (the mutant exhibits 169% of wild type activity) [Choi 2014]; I411T/L433T (the mutant exhibits 5fold enhancement of the enzyme's specific activity compared with the wild type enzyme) [Choi 2014]; K135A (the mutant exhibits 8% of wild type activity) [Choi 2014]; L112A (the mutant exhibits 61% of wild type activity) [Choi 2014]; L433A (the mutant exhibits 114% of wild type activity) [Choi 2014]; L433S (the mutant exhibits 3fold enhancement of the enzyme's specific activity compared with the wild type enzyme) [Choi 2014]; L433T (the mutant exhibits 3fold enhancement of the enzyme's specific activity compared with the wild type enzyme) [Choi 2014]; N157A (the mutant exhibits 32% of wild type activity) [Choi 2014]; R136A (the mutant exhibits 10% of wild type activity) [Choi 2014]; S142A (the mutant exhibits 38% of wild type activity) [Choi 2014]; T344A (the mutant exhibits 38% of wild type activity) [Choi 2014]; W347A (the mutant exhibits 16% of wild type activity) [Choi 2014]
Subunits in Photobacterium damselae: monomer (1 * 61000, SDS-PAGE) [Yamamoto 1996]
Molecular weight in Photobacterium damselae: 61000 Da (1 * 61000, SDS-PAGE) [Yamamoto 1996]; 64000 Da (gel filtration) [Yamamoto 1996]
pH optimum in Photobacterium damselae: pI: 4.6 [Yamamoto 1996]; 5 [Yamamoto 1996]; 5.8 (alpha2,6-sialidase and alpha2,6-trans-sialidase activities of DELTA15Pd2,6ST in MES buffer) [Cheng 2010]
pH range in Photobacterium damselae: 7.5-10 (pH-profile of truncated enzyme forms DELTA15Pd2,6ST(N) and DELTA112Pd2,6ST(N). Similar to the DELTA15Pd2,6ST(N), the shorter DELTA112Pd2,6ST(N) is active in a wide pH range of 7.5-10.0) [Sun 2008]
Temperature optimum in Photobacterium damselae: 30 °C [Yamamoto 1996]
Thermal stability in Photobacterium damselae: 40 °C (5 min, 80% remaining activity) [Yamamoto 1996]; 55 °C (5 min, 5% remaining activity) [Yamamoto 1996]
Storage in Photobacterium damselae: -80°C, 20 mM sodium cacodylate, pH 5.0, stable at least 3 months [Yamamoto 1996]
Cloning in Photobacterium damselae: cloned as N- and C- His-tagged fusion proteins with different lengths (16-497 aa or 113-497 aa). Expression and activity assays indicate that the N-terminal 112 amino acid residues of the protein are not required for its alpha2,6-sialyltransferase activity but affect the solubility of the recombinant protein expressed in Escherichia coli [Sun 2008]; expressed in Escherichia coli BW25113 (DE3) cells [Choi 2014]; expressed in Escherichia coli BL21 cells [Kang 2015]
Purification in Photobacterium damselae: truncated enzyme forms [Sun 2008]; Ni-NTA column chromatography [Choi 2014, Kang 2015]
Application in Photobacterium damselae: synthesis (application of the alpha2,6-trans-sialidase activity of DELTA15Pd2,6ST in the synthesis of sialosides) [Cheng 2010]
Natural substrates and products in Mus musculus: the enzyme is responsible for the synthesis of 6'-sialylolifosaccharides in milk [Takashima 2003]; CMP-N-acetylneuraminate + tumor necrosis factor receptor 1 -> CMP + alpha2,6-sialyated tumor necrosis factor receptor 1 [Liu 2011]; CMP-N-acetyl-beta-neuraminate + beta-D-galactosyl-R -> CMP + N-acetyl-alpha-neuraminyl-(2->6)-beta-D-galactosyl-R [Han 2018]
Substrates and products in Mus musculus: CMP-N-acetylneuraminate + beta-D-galactosyl-1,4-N-acetyl-beta-D-glucosaminyl-1,4-beta-D-galactosyl-1,4-beta-D-glucosyl-beta1-ceramide -> CMP + alpha-N-acetylneuraminyl-2,6-beta-D-galactosyl-1,4-N-acetyl-beta-D-glucosaminyl-1,4-beta-D-galactosyl-1,4-beta-D-glucosyl-beta1-ceramide (i.e. paragloboside; product: i.e. alpha-2,6-sialylparagloboside) [Tsuchiya 1993]; CMP-N-acetylneuraminate + beta-D-galactosyl-1,4-N-acetyl-beta-D-glucosaminyl-R -> CMP + alpha-N-acetylneuraminyl-2,6-beta-D-galactosyl-1,4-N-acetyl-beta-D-glucosaminyl-R (sialic acid is linked to C-6 of the galactose residue) [Tsuchiya 1993, Shigeta 1994]; CMP-N-acetylneuraminate + beta-D-galactosyl-1,4-N-acetyl-beta-D-glucosamine -> CMP + alpha-N-acetylneuraminyl-2,6-beta-D-galactosyl-1,4-N-acetyl-beta-D-glucosamine (i.e. N-acetyllactosamine) [Shigeta 1994]; CMP-N-acetylneuraminate + lacto-N-neotetraose -> ? [Shigeta 1994]; CMP-N-acetylneuraminate + alpha1-acid glycoprotein -> CMP + ? (20.6% of the activity with beta-D-galactosyl-1,4-N-acetyl-beta-D-glucosamine) [Takashima 2003]; CMP-N-acetylneuraminate + asialo-alpha1-acid glycoprotein -> CMP + ? (12.3% of the activity with beta-D-galactosyl-1,4-N-acetyl-beta-D-glucosamine) [Takashima 2003]; CMP-N-acetylneuraminate + asialo-alpha1-acid glycoprotein -> CMP + alpha1-acid glycoprotein (176% of the activity with beta-D-galactosyl-1,4-N-acetyl-beta-D-glucosamine) [Takashima 2003]; CMP-N-acetylneuraminate + asialo-fetuin -> CMP + fetuin (106% of the activity with beta-D-galactosyl-1,4-N-acetyl-beta-D-glucosamine) [Takashima 2003]; CMP-N-acetylneuraminate + asialo-fetuin -> CMP + fetuin (21% of the activity with beta-D-galactosyl-1,4-N-acetyl-beta-D-glucosamine) [Takashima 2003]; CMP-N-acetylneuraminate + asialoovomucoid -> CMP + ? (9.1% of the activity with beta-D-galactosyl-1,4-N-acetyl-beta-D-glucosamine) [Takashima 2003]; CMP-N-acetylneuraminate + beta-D-galactosyl-1,3-N-acetyl-beta-D-glucosaminyl-1,3-galactosyl-beta-1,4-D-glucose -> CMP + alpha-N-acetylneuraminyl-2,6-beta-D-galactosyl-1,3-N-acetyl-beta-D-glucosaminyl-1,3-galactosyl-beta-1,4-D-glucose (106% of the activity with beta-D-galactosyl-1,4-N-acetyl-beta-D-glucosamine) [Takashima 2003]; CMP-N-acetylneuraminate + beta-D-galactosyl-1,3-N-acetyl-beta-D-glucosaminyl-1,3-galactosyl-beta-1,4-D-glucose -> CMP + alpha-N-acetylneuraminyl-2,6-beta-D-galactosyl-1,3-N-acetyl-beta-D-glucosaminyl-1,3-galactosyl-beta-1,4-D-glucose (129% of the activity with beta-D-galactosyl-1,4-N-acetyl-beta-D-glucosamine) [Takashima 2003]
Substrates and products in Mus musculus: CMP-N-acetylneuraminate + beta-D-galactosyl-1,4-N-acetyl-beta-D-glucosamine -> CMP + alpha-N-acetylneuraminyl-2,6-beta-D-galactosyl-1,4-N-acetyl-beta-D-glucosamine [Takashima 2003, Jones 2010]; CMP-N-acetylneuraminate + lacto-N-tetraose -> CMP + ? (36.8% of the activity with beta-D-galactosyl-1,4-N-acetyl-beta-D-glucosamine) [Takashima 2003]; CMP-N-acetylneuraminate + lactose -> CMP + alpha-N-acetylneuraminyl-2,6-beta-D-galactosyl-1,4-beta-D-glucose (15.5% of the activity with beta-D-galactosyl-1,4-N-acetyl-beta-D-glucosamine) [Takashima 2003]; CMP-N-acetylneuraminate + ovomucoid -> CMP + ? (8.4% of the activity with beta-D-galactosyl-1,4-N-acetyl-beta-D-glucosamine) [Takashima 2003]; ST6Gal II shows no activity towards oligosaccharides such as Galbeta1,3GalNAc, Galbeta1,3GlcNAc, lactose, and lacto-N-tetraose, which do not have the Galbeta1,4GlcNAc structure at the nonreducing end of their carbohydrate groups. Relatively low activity towards some glycoproteins, which are considered to have the Galbeta1,4GlcNAc structure at the nonreducing end of the carbohydrate groups [Takashima 2003]; CMP-N-acetylneuraminate + beta-D-galactosyl-1,4-N-acetyl-beta-D-glucosamine -> CMP + alpha-N-acetylneuraminyl-2,6-beta-D-galactosyl-1,4-N-acetyl-beta-D-glucosamine (100% activity) [Hirano 2012]; CMP-N-acetylneuraminate + Galbeta(1->3)GalNAc -> CMP + NeuAcalpha(2->6)Galbeta(1->3)GalNAc (10% activity compared to beta-D-galactosyl-1,4-N-acetyl-beta-D-glucosamine) [Hirano 2012]; CMP-N-acetylneuraminate + Galbeta(1->3)GlcNAc -> CMP + NeuAcalpha(2->6)Galbeta(1->3)GlcNAc (2% activity compared to beta-D-galactosyl-1,4-N-acetyl-beta-D-glucosamine) [Hirano 2012]; CMP-N-acetylneuraminate + lacto-N-neotetraose -> CMP + ? (108% activity compared to beta-D-galactosyl-1,4-N-acetyl-beta-D-glucosamine) [Hirano 2012]; CMP-N-acetylneuraminate + lacto-N-tetraose -> CMP + ? (35% activity compared to beta-D-galactosyl-1,4-N-acetyl-beta-D-glucosamine) [Hirano 2012]; CMP-N-acetylneuraminate + lactose -> CMP + 6'-sialyllactose (14% activity compared to beta-D-galactosyl-1,4-N-acetyl-beta-D-glucosamine) [Hirano 2012]; CMP-N-acetyl-beta-neuraminate + integrin-beta1 -> CMP + ? [Kaburagi 2017]
KM in Mus musculus: 1.25 mM for beta-D-galactosyl-1,4-N-acetyl-beta-D-glucosamine [Takashima 2003]
Specific activity in Mus musculus: 0.0000008 µmol/min/mg (Ehrlich ascite carcinoma cells, adherent or from tissue culture) [Shigeta 1994]
Function in Mus musculus: physiological function (circulatory enzyme, mostly of hepatic origin, limits myelopoiesis by a mechanism independent of hepatic sialylation of serum glycoproteins) [Jones 2010]; malfunction (enzyme down-regulation limits monocyte/macrophage lifespan by sensitizing cells to apoptosis via tumor necrosis factor receptor I hyposialylation) [Liu 2011]; physiological function (the enzyme regulates macrophage tumor necrosis factor alpha-induced apoptosis via alpha2-6 sialylation of the tumor necrosis factor receptor I death receptor. The enzyme inhibits phorbol-12-myristate-13-acetate-induced suppression of cell growth) [Liu 2011]; physiological function (alpha2,6 sialylation mediated by the enzyme is required for the activation of Pax7, limits the fusion of C2C12 myoblasts, and allows the upkeep of satellite cells) [Verge 2020]; malfunction (B cells of mice lacking the hepatocyte specific enzyme promoter have reduced sialylation of cell surface CD22 and CD45 and produce less immunoglobulin G upon stimulation) [Irons 2020]; physiological function (the enzyme is essential to the development of a robust and tolerant humoral immunity. Extracellular enzyme enhances B cell IgG production and increases blood IgG titers. Sialylation of B cells by extracellular enzyme boosts expression of immunoglobulin M, immunoglobulin D, and CD86, proliferation, and immunoglobulin G production in vitro. In vivo, elevation of blood enzyme enhances B cell development and systemic IgG in a CD22-dependent manner) [Irons 2020]; metabolism (the enzyme is responsible for the biosynthesis of alpha2,6-linked sialic acid in N-linked glycans) [Kaburagi 2017]; physiological function (enzyme overexpression in differentiating 3T3-L1 cells inhibits adipogenesis with increased phosphorylation of focal adhesion kinase. The enzyme has an inhibitory role in adipogenesis through integrin-beta1 activation) [Kaburagi 2017]
Expression in Mus musculus: down-regulated (the enzyme expression level is associated negatively with microRNA miR-9) [Han 2018]
Localisation in Mus musculus: Golgi apparatus [Shigeta 1994]; membrane [Shigeta 1994]; Golgi membrane (the enzyme is a Golgi type II transmembrane glycosyltransferase) [Harduin-Lepers 2005]; soluble [Hirano 2012]; extracellular [Irons 2020]
Source tissue in Mus musculus: B-16 cell [Tsuchiya 1993]; melanoma cell [Tsuchiya 1993]; Ehrlich ascites carcinoma cell (high activity in cells grown in tissue culture or adherent to extracellular matrices, low activity in cells not adherent nor grown in tissue culture) [Shigeta 1994]; brain [Takashima 2003]; brain (of 11-, 15- and 17-day embryos) [Takashima 2003]; embryo (11-day, 15-day or 17-day) [Takashima 2003]; embryo (brain of 11-, 15- and 17-day old embryos) [Takashima 2003]; heart [Takashima 2003]; kidney [Takashima 2003]; liver [Takashima 2003, Jones 2010, Irons 2020]; lung [Takashima 2003]; lung (very low expression) [Takashima 2003]; mammary gland (lactating) [Takashima 2003]; ubiquitously expressed [Takashima 2003]; oviduct (of pregnant mouse) [Takashima 2003]; skeletal muscle [Takashima 2003]; skeletal muscle (very low expression) [Takashima 2003]; spleen [Takashima 2003]; spleen (very low expression) [Takashima 2003]; testis [Takashima 2003]; macrophage [Liu 2011]; C2C12 cell [Verge 2020]; myoblast [Verge 2020]; blood [Irons 2020]; 3T3-L1 cell [Kaburagi 2017]; abdominal adipose tissue [Kaburagi 2017]; adipocyte [Kaburagi 2017]; Hca-F cell [Han 2018]; Hca-P cell [Han 2018]; HEPA 1-6 cell [Han 2018]; hepatoma cell [Han 2018]
Post-translational modification in Mus musculus: glycoprotein (the enzyme has two N-glycosylation sites) [Hirano 2012]
Variants in Mus musculus: C139A (the mutant has almost the same activity (98%) and specificity as those of native enzyme) [Hirano 2012]; C139S (the mutant has almost the same activity (94%) and specificity as those of native enzyme) [Hirano 2012]; C181S (no activity) [Hirano 2012]; C350A (no activity) [Hirano 2012]; C350S (no activity) [Hirano 2012]
Subunits in Mus musculus: x * 60122, calculation from nucleotide sequence [Takashima 2003]; the enzymes contain four conserved peptide motifs: L/large, S/small, motif III, and motif VS/very small [Harduin-Lepers 2005]; monomer (1 * 70000, SDS-PAGE) [Hirano 2012]; x * 50000, SDS-PAGE [Liu 2011]
Molecular weight in Mus musculus: 60122 Da (x * 60122, calculation from nucleotide sequence) [Takashima 2003]; 70000 Da (1 * 70000, SDS-PAGE) [Hirano 2012]; 50000 Da (x * 50000, SDS-PAGE) [Liu 2011]
pH optimum in Mus musculus: 6.5 (assay at) [Shigeta 1994]
Temperature optimum in Mus musculus: 37 °C (assay at) [Shigeta 1994]
Cloning in Mus musculus: expression in COS-7 cells [Takashima 2003]; DNA and amino acid sequence analysis, detailed phylogenetic analysis of the ST6GalNAc family and the four subfamilies, sialyltransferases show a common genetic origin, by successive duplications of an ancestral gene, followed by divergent evolution, overview [Harduin-Lepers 2005]; expressed in COS-7 cells [Hirano 2012]
Purification in Mus musculus: IgG Sepharose column chromatography [Hirano 2012]

Enzyme: EC 2.4.3.1: beta-galactoside alpha-(2,6)-sialyltransferase.
Names used in Bos taurus: ST6Gal I-IV subfamilies of the sialyltransferase family ST6Gal [Harduin-Lepers 2005]; ST6Gal [Harduin-Lepers 2005, Katorcha 2017]; beta-galactoside-alpha2,6-sialyltransferase [Laporte 2009]; ST6Gal II [Laporte 2009]; ST6Gal-I [Hashiba 2016]; beta-galactoside alpha-2,6-sialyltransferase [Katorcha 2017]; CMP-NeuNAc: Galbeta1-4GlcNAc alpha2-6-sialyltransferase [Schachter 1983]
Protein in Photobacterium damselae: JT0160 [Yamamoto 1996, Kajihara 1996]; studied in [Sun 2008, Cheng 2010, Choi 2014, Nycholat 2013]; bst (O66375) [Kang 2015]
Names used in Photobacterium damselae: alpha2,6-sialyltransferase [Cheng 2010]; alpha 2,6-sialyltransferase [Choi 2014]; alpha2,6ST [Choi 2014]; 2,6ST [Nycholat 2013]; alpha2-6 sialyltransferase [Nycholat 2013]; alpha(2,6)-sialyltransferase [Kang 2015]; alpha(2,6)-ST [Kang 2015]
Protein in Mus musculus: studied in [Tsuchiya 1993, Shigeta 1994]; ST6Gal I; ST6Gal II [Takashima 2003]; St6gal1 (Q64685) (ST6GAL1) [Harduin-Lepers 2005]; St6gal1 (Q64685) [Hirano 2012, Jones 2010, Liu 2011, Verge 2020, Irons 2020, Kaburagi 2017, Han 2018]
Names used in Mus musculus: beta-galactoside alpha2,6-sialyltransferase ST6Gal II [Takashima 2003]; ST6Gal I [Takashima 2003, Verge 2020]; ST6Gal II [Takashima 2003]; ST6Gal I-IV subfamilies of the sialyltransferase family ST6Gal [Harduin-Lepers 2005]; ST6Gal [Harduin-Lepers 2005]; alpha2,6-sialyltransferase [Hirano 2012, Jones 2010]; ST6Gal-I [Hirano 2012, Liu 2011]; ST6Gal-1 [Jones 2010]; beta-galactoside alpha2-6-sialyltransferase-1 [Liu 2011]; alpha2,6 sialyltransferase [Verge 2020]; ST6Gal1 [Irons 2020, Kaburagi 2017, Han 2018]; beta-galactoside alpha2,6-sialyltransferase-1 [Kaburagi 2017]; beta galactoside alpha-2,6-sialyltransferase 1 [Han 2018]

References:
[Beyer 1979] Beyer, T.A.; Rearick, J.I.; Paulson, J.C.; Prieels, J.P.; Sadler, J.E.; Hill, R.L. Biosynthesis of mammalian glycoproteins. Glycosylation pathways in the synthesis of the nonreducing terminal sequences (1979), J. Biol. Chem., 254, 12531-12541.
[Tsuchiya 1993] Tsuchiya, K.; Suzuki, Y.; Mabuchi, K.; Suzuki, T.; Hirabayashi, Y.; Sakiyama, H. Characterization of sialyltransferase of B16 melanoma cells involved in the formation of melanoma-associated antigen GM3 (1993), J. Clin. Biochem. Nutr., 14, 141-149.
[Spiro 1968] Spiro, M.J.; Spiro, R.G. Glycoprotein biosynthesis: studies on thyroglobulin. Thyroid sialyltransferase (1968), J. Biol. Chem., 243, 6520-6528.
[Bartholomew 1973] Bartholomew, B.A.; Jourdian, G.W.; Roseman, S. The sialic acids. XV. Transfer of sialic acid to glycoproteins by a sialyltransferase from colostrum (1973), J. Biol. Chem., 248, 5751-5762.
[Paulson 1977a] Paulson, J.C.; Beranek, W.E.; Hill, R.L. Purification of a sialyltransferase from bovine colostrum by affinity chromatography on CDP-agarose (1977), J. Biol. Chem., 252, 2356-2362.
[Paulson 1977b] Paulson, J.C.; Rearick, J.I.; Hill, R.L. Enzymatic properties of beta-D-galactoside alpha2 leads to 6 sialytransferase from bovine colostrum (1977), J. Biol. Chem., 252, 2363-2371.
[Shigeta 1994] Shigeta, S.; Winter, H.C.; Goldstein, I.J. alpha-(2->3)- and alpha-(2->6)-Sialyltransferase activities present in three variants of Ehrlich tumor cells: identification of the products derived from N-acetyllactosamine and beta-D-Gal-(1->3)-alpha-D-GalNAc-(1->O)-Bn (1994), Carbohydr. Res., 264, 111-121.
[Yamamoto 1996] Yamamoto, T.; Nakashizuka, M.; Kodama, H.; Kajihara, Y.; Terada, I. Purification and characterization of a marine bacterial beta-galactoside alpha 2,6-sialyltransferase from Photobacterium damsela JT0160 (1996), J. Biochem., 120, 104-110.
[Kajihara 1996] Kajihara, Y.; Yamamoto, T.; Nagae, H.; Nakashizuka, M.; Sakakibara, T.; Terada, I. A novel alpha-2,6-sialyltransferase: transfer of sialic acid to fucosyl and sialyl trisaccharides (1996), J. Org. Chem., 61, 8632-8635.
[Takashima 2003] Takashima, S.; Tsuji, S.; Tsujimoto, M. Comparison of the enzymatic properties of mouse beta-galactoside alpha2,6-sialyltransferases, ST6Gal I and II (2003), J. Biochem., 134, 287-296.
[Harduin-Lepers 2005] Harduin-Lepers, A.; Mollicone, R.; Delannoy, P.; Oriol, R. The animal sialyltransferases and sialyltransferase-related genes: a phylogenetic approach (2005), Glycobiology, 15, 805-817.
[Sun 2008] Sun, M.; Li, Y.; Chokhawala, H.A.; Henning, R.; Chen, X. N-Terminal 112 amino acid residues are not required for the sialyltransferase activity of Photobacterium damsela alpha2,6-sialyltransferase (2008), Biotechnol. Lett., 30, 671-676.
[Laporte 2009] Laporte, B.; Gonzalez-Hilarion, S.; Maftah, A.; Petit, J.M. The second bovine beta-galactoside-alpha2,6-sialyltransferase (ST6Gal II): genomic organization and stimulation of its in vitro expression by IL-6 in bovine mammary epithelial cells (2009), Glycobiology, 19, 1082-1093.
[Cheng 2010] Cheng, J.; Huang, S.; Yu, H.; Li, Y.; Lau, K.; Chen, X. Trans-sialidase activity of Photobacterium damsela alpha2,6-sialyltransferase and its application in the synthesis of sialosides (2010), Glycobiology, 20, 260-268.
[Hirano 2012] Hirano, Y.; Suzuki, T.; Matsumoto, T.; Ishihara, Y.; Takaki, Y.; Kono, M.; Dohmae, N.; Tsuji, S. Disulphide linkage in mouse ST6Gal-I: determination of linkage positions and mutant analysis (2012), J. Biochem., 151, 197-203.
[Jones 2010] Jones, M.B.; Nasirikenari, M.; Feng, L.; Migliore, M.T.; Choi, K.S.; Kazim, L.; Lau, J.T. Role for hepatic and circulatory ST6Gal-1 sialyltransferase in regulating myelopoiesis (2010), J. Biol. Chem., 285, 25009-25017.
[Liu 2011] Liu, Z.; Swindall, A.F.; Kesterson, R.A.; Schoeb, T.R.; Bullard, D.C.; Bellis, S.L. ST6Gal-I regulates macrophage apoptosis via alpha2-6 sialylation of the TNFR1 death receptor (2011), J. Biol. Chem., 286, 39654-39662.
[Choi 2014] Choi, Y.H.; Kim, J.H.; Park, J.H.; Lee, N.; Kim, D.H.; Jang, K.S.; Park, I.H.; Kim, B.G. Protein engineering of alpha2,3/2,6-sialyltransferase to improve the yield and productivity of in vitro sialyllactose synthesis (2014), Glycobiology, 24, 159-169.
[Nycholat 2013] Nycholat, C.M.; Peng, W.; McBride, R.; Antonopoulos, A.; de Vries, R.P.; Polonskaya, Z.; Finn, M.G.; Dell, A.; Haslam, S.M.; Paulson, J.C. Synthesis of biologically active N- and O-linked glycans with multisialylated poly-N-acetyllactosamine extensions using P. damsela alpha2-6 sialyltransferase (2013), J. Am. Chem. Soc., 135, 18280-18283.
[Kang 2015] Kang, J.Y.; Lim, S.J.; Kwon, O.; Lee, S.G.; Kim, H.H.; Oh, D.B. Enhanced bacterial alpha(2,6)-sialyltransferase reaction through an inhibition of its inherent sialidase activity by dephosphorylation of cytidine-5'-monophosphate (2015), PLoS ONE, 10, e0133739.
[Hashiba 2016] Hashiba, K.; Nio-Kobayashi, J.; Sano, M.; Maeda, M.; Kimura, Y.; Yamamoto, Y.; Kimura, K.; Okuda, K. Possible contribution of alpha2,6-sialylation to luteolysis in cows by inhibiting the luteotropic effects of galectin-1 (2016), Biol. Reprod., 95, 17 .
[Katorcha 2017] Katorcha, E.; Baskakov, I. Analyses of N-linked glycans of PrPSc revealed predominantly 2,6-linked sialic acid residues (2017), FEBS J., 284, 3727-3738 .
[Verge 2020] Verge, C.; Bouchatal, A.; Chirat, F.; Guerardel, Y.; Maftah, A.; Petit, J.M. Involvement of ST6Gal I-mediated alpha2,6 sialylation in myoblast proliferation and differentiation (2020), FEBS Open Bio, 10, 56-69 .
[Irons 2020] Irons, E.E.; Punch, P.R.; Lau, J.T.Y. Blood-borne ST6GAL1 regulates immunoglobulin production in B cells (2020), Front. Immunol., 11, 617 .
[Kaburagi 2017] Kaburagi, T.; Kizuka, Y.; Kitazume, S.; Taniguchi, N. The inhibitory Role of alpha2,6-sialylation in adipogenesis (2017), J. Biol. Chem., 292, 2278-2286 .
[Han 2018] Han, Y.; Liu, Y.; Fu, X.; Zhang, Q.; Huang, H.; Zhang, C.; Li, W.; Zhang, J. miR-9 inhibits the metastatic ability of hepatocellular carcinoma via targeting beta galactoside alpha-2,6-sialyltransferase 1 (2018), J. Physiol. Biochem., 74, 491-501 .
[Schachter 1983] Schachter, H.; Narasimhan, S.; Gleeson, P.; Vella, G. Glycosyltransferases involved in elongation of N-glycosidically linked oligosaccharides of the complex or N-acetyllactosamine type (1983), Methods Enzymol., 98, 98-134 .